# BIM-BCL2 complex

Organism: Mus musculus
Source: CORUM
Purification: cross-linking studies; coimmunoprecipitation
Reference: PMID 11583631

Subunits (2):
- Bcl2 (B cell leukemia/lymphoma 2): Apoptosis regulator Bcl-2
- Bcl2l11 (BCL2 like 11): Bcl-2-like protein 11

Functions: regulation of programmed cell death; mitochondrial outer membrane
